microRNA 140
KEGG ortholog K17145
Symbol: MIR140

Diseases
* Spondyloepiphyseal dysplasia (H02462)

Functional classification
* KEGG Orthology (KO) > Brite Hierarchies > Protein families: signaling and cellular processes > Exosome
* KEGG Orthology (KO) > Brite Hierarchies > RNA family > Non-coding RNAs
* Exosome > Exosomal RNA > Exosomal RNA of ovarian cancer cells
* Exosome > Exosomal RNA > Exosomal RNA of renal carcinoma cells
* Non-coding RNAs > Other eukaryotic RNA > Micro RNA

Genes in model organisms
* Homo sapiens (human): MIR140
* Mus musculus (house mouse): Mir140
* Rattus norvegicus (rat): Mir140
* Danio rerio (zebrafish): mir140

References
* Nakamura Y et al. Chondrocyte-specific microRNA-140 regulates endochondral bone development and targets Dnpep to modulate bone morphogenetic protein signaling. Mol Cell Biol 31:3019-28 (2011) doi:10.1128/MCB.05178-11
